Proposed crosstalk model between TET1, WNT, mir200b, and miR494 in CRC progression
The implication of TET1, miR-200, and miR-494 expression with tumor formation in colorectal cancer: through targeting Wnt signaling. Raziye Tajali, et al. Mol Biol Rep. 2024 Nov 4;51(1). PMC11535070, F4

The Proposed crosstalk model between TET1, WNT, mir200b, and miR494 in CRC progression. The reduction in TET family enzymes leads to the demethylation of DKK and SFPR genes, causing disruption of the WNT pathway in cancer. In addition, the decline in TET enzymes is also responsible for the epigenetic inactivation of miR-200b following the reduction in 5hmC levels. This dysfunction of miR-200b triggers the WNT signaling pathway, epithelial-mesenchymal transition (EMT), and metastasis

Text mining of the figure suggests these Homo sapiens genes: CTNNB1, ZEB2, ZEB1, BMI1, APC
